MNXR102112: O-antigen unit (O5) translocase

Reaction: PMF [side 1] + Undecaprenyl diphosphate galactose-rhamnose-mannose-abequose-acetyl [side 2] = PMF [side 2] + Undecaprenyl diphosphate galactose-rhamnose-mannose-abequose-acetyl [side 1]
Mass and charge balanced. Transport between compartments.
Compounds:
- PMF (MNXM01; mnx:PMF), H, charge 1, SMILES [H+]
- Undecaprenyl diphosphate galactose-rhamnose-mannose-abequose-acetyl (MNXM146456; biggM:udcpo5)

The same reaction in each source database:
- BiGG OAO5t3pp (O-antigen unit (O5) translocase): H+ [cytosol] + Undecaprenyl diphosphate galactose-rhamnose-mannose-abequose-acetyl [periplasm] = H+ [periplasm] + Undecaprenyl diphosphate galactose-rhamnose-mannose-abequose-acetyl [cytosol]
- ModelSEED rxn30506 (O-antigen unit (O5) translocase; OAO5t3): H+ [outside] + Undecaprenyl diphosphate galactose-rhamnose-mannose-abequose-acetyl [inside] = H+ [inside] + Undecaprenyl diphosphate galactose-rhamnose-mannose-abequose-acetyl [outside]
